molinate
Homo sapiens, Comparative Toxicogenomics Database, MeSH C009821

Molinate results in increased activity of protein:
- NR1I3 (PMID 28927721)

Molinate metabolite affects the activity of protein:
- TP53 (PMID 35435491)

Interactions in context:
- molinate inhibits the reaction [ALDH2 protein results in increased metabolism of propionaldehyde] (PMID 20954713)
- molinate metabolite binds to and results in decreased activity of ALDH2 protein (PMID 20954713)
- molinate metabolite inhibits the reaction [ALDH2 protein results in increased metabolism of propionaldehyde] (PMID 20954713)
- molinate results in increased activity of and results in increased ubiquitination of UBA1 protein (PMID 25714994)
